Curated chemical-gene interactions, Comparative Toxicogenomics Database
Organism: Danio rerio

The compound results in decreased expression of mRNA:
- acsl4a, ap2m1b, arf6a, arhgap29b, arid2, asah1b, atp2a2b, atp6v1ab, cahz, cav1, cbx5, cib2, cst3, ctsba, cyp26b1, efhd1, eif4e1c, ergic3, etv5b, exosc4, fosab, gabarapa, gnsa, hes1, hif1an, hmgcl, hnrnpa0b, hnrnpub, hoxb5a, id2b, ist1, ivns1abpa, leo1, lysmd2, mdkb, mhc1uea, mhc1ufa, ndrg4, nfu1, nolc1, nptx1l, nt5c2a, nup58, olig2, pdcd6ip, pdha1a, pfkfb3, plekhg4, ptgr1.1, rab18a, rae1, scamp2, selenot1b, sestd1, sf1, slc25a14, slc38a2, slc4a1a, stk3, syt9a, taf11, tmem9, tmx1, tob1b, tspan18a, tuba8l2, vps26b, ywhag2, znf207a (PMID 18936300)
- ankrd9, anxa1a, arl6ip5b, camk4, casq1a, cebpd, cel.1, cplx2a, cry5, csrp1b, ddb2, dedd2, dusp1, eef1a1a, eef1a1b, egr4, elovl6l, fosaa, fxyd7, gadd45ba, gpr3, hapln4, itgb4, krt1-19d, krt18a.2, lonrf1, mbpa, mpz, nefla, neflb, nefma, nefmb, ngb, npas4a, pcp4a, per2, pgam2, prelid3b, prkg1b, prxl2b, stmn3, mt-tc, tubb2, vsnl1a, xpc (PMID 33147070)

The compound results in increased expression of mRNA:
- abca5, acin1b, adipor2, ankrd12, arl5c, arnt2, atf3, atp2b4, bzw1b, cadm3, calm1a, ccng2, cebp1, cebpd, chd2, chga, cited4a, cyp51a1, dusp2, efnb1, ets2, fcho2, foxg1b, foxo3b, fxr2, gadd45ba, gldc, gpatch8, h1-10, hdac9b, hif1al, histh1l1, hsd11b2, igfbp1a, insig1, jak1, jun, mak16, mibp, mical3a, midn, nipbla, nsfa, pfkfb4b, phf2, pou3f3a, ppargc1b, ppm1da, ppp2r5eb, ptpn13, ptprfb, rbfox2, scn8aa, slc16a9a, slc16a9b, slc20a1b, slc43a2a, slc44a5b, spry4, stk35l, syt11a (PMID 18936300)
- cers2b, cremb, elf3, enosf1, gfap, ggctb, irg1l, ldlrad2, lgals1l1, mast2, penkb, prob1, sall1b, stmn4, stmn4l, sult5a1, tmem176l.4 (PMID 33147070)
- atp2a2a, atp2a2b, nppa, nppb, slc8a1a (PMID 25691335)

Effects on cell and tissue processes:
- the compound affects central nervous system myelin formation, in Central Nervous System, Oligodendroglia (PMID 33147070)
- the compound affects larval locomotory behavior (PMID 33147070)
- the compound affects peripheral nervous system myelin formation, in Spinal Cord (PMID 33147070)
- the compound affects startle response (PMID 33147070)
- the compound results in decreased startle response, in Embryo, Nonmammalian, Motor Neurons, Axons (PMID 34097058)

Compound: domoic acid (MeSH C012301)
